MNXR171583: reaction in the MetaNetX namespace

Reaction: cytidine(32) in tRNA(Arg)(CCU) + S-adenosyl-L-methionine = N(3)-methylcytidine(32) in tRNA(Arg)(CCU) + S-adenosyl-L-homocysteine
Not balanced or not checked.
Compounds:
- cytidine(32) in tRNA(Arg)(CCU) (MNXM1091148; rheaG:15710)
- S-adenosyl-L-methionine (MNXM1363767; chebi:59789), C15H23N6O5S, charge 1, SMILES C[S+](CC[C@H]([NH3+])C(=O)[O-])C[C@H]1O[C@@H](N2C=NC3=C2N=CN=C3N)[C@H](O)[C@@H]1O
- N(3)-methylcytidine(32) in tRNA(Arg)(CCU) (MNXM1091149; rheaG:15712)
- S-adenosyl-L-homocysteine (MNXM1102167; chebi:57856), C14H20N6O5S, charge 0, SMILES NC1=NC=NC2=C1N=CN2[C@@H]1O[C@H](CSCC[C@H]([NH3+])C(=O)[O-])[C@@H](O)[C@H]1O

The same reaction in each source database:
- Rhea 60912: cytidine(32) in tRNA(Arg)(CCU) + S-adenosyl-L-methionine = N(3)-methylcytidine(32) in tRNA(Arg)(CCU) + S-adenosyl-L-homocysteine + H(+)
